RHEA:47116: eicosanoate + glycine = N-eicosanoylglycinate + H2O

Left side:
- eicosanoate [icosanoate]: CHEBI:32360; formula C20H39O2, charge -1; SMILES CCCCCCCCCCCCCCCCCCCC(=O)[O-]
- glycine [glycine zwitterion]: CHEBI:57305; formula C2H5NO2, charge 0; SMILES [NH3+]CC(=O)[O-]
Right side:
- N-eicosanoylglycinate [N-icosanoylglycinate]: CHEBI:87391; formula C22H42NO3, charge -1; SMILES CCCCCCCCCCCCCCCCCCCC(=O)NCC(=O)[O-]
- H2O [water]: CHEBI:15377; formula H2O, charge 0; SMILES O
Reaction SMILES (left to right): CCCCCCCCCCCCCCCCCCCC(=O)[O-].[NH3+]CC(=O)[O-]>>CCCCCCCCCCCCCCCCCCCC(=O)NCC(=O)[O-].[H]O[H]
Status: approved, chemically balanced.
